Drug: Glecaprevir and pibrentasvir
KEGG drug D11014
Also called: Mavyret (TN)

## Properties
Component: (Glecaprevir | Glecaprevir hydrate), Pibrentasvir

## Efficacy
Antiviral

## Diseases
Chronic hepatitis C virus infection

## Targets
HCV NS3/4A protease
HCV NS5A

## Metabolism
Transporter: ABCB1, ABCG2, SLCO1B1, SLCO1B3

## Interactions
Transporter inhibition: ABCB1, ABCG2, SLCO1B1, SLCO1B3

## Class
Antiviral
DG03198  Anti-HCV agent
Transporter substrate
DG01665  ABCB1 substrate
DG01913  ABCG2 substrate
DG02856  SLCO1B1 substrate
DG02932  SLCO1B3 substrate
Transporter inhibitor
DG01622  ABCB1 inhibitor
DG02862  ABCG2 inhibitor
DG02865  SLCO1B1 inhibitor
DG02907  SLCO1B3 inhibitor

## Classification
Anatomical Therapeutic Chemical (ATC) classification > J ANTIINFECTIVES FOR SYSTEMIC USE > J05 ANTIVIRALS FOR SYSTEMIC USE > J05A DIRECT ACTING ANTIVIRALS > J05AP Antivirals for treatment of HCV infections > J05AP57 Glecaprevir and pibrentasvir
USP drug classification > Antivirals > Anti-hepatitis C (HCV) Agents > Glecaprevir/ Pibrentasvir
Therapeutic category of drugs in Japan > 6  Agents against pathologic organisms and parasites > 62  Chemotherapeutics > 625  Antivirals > 6250  Antivirals
Drug groups > Antiviral > DG03198  Anti-HCV agent
Drug groups > Transporter substrate > DG01665  ABCB1 substrate
Drug groups > Transporter substrate > DG01913  ABCG2 substrate
Drug groups > Transporter substrate > DG02856  SLCO1B1 substrate
Drug groups > Transporter substrate > DG02932  SLCO1B3 substrate
Drug groups > Transporter inhibitor > DG01622  ABCB1 inhibitor
Drug groups > Transporter inhibitor > DG02862  ABCG2 inhibitor
Drug groups > Transporter inhibitor > DG02865  SLCO1B1 inhibitor
Drug groups > Transporter inhibitor > DG02907  SLCO1B3 inhibitor
Antimicrobials > Antivirals > Polyprotein cleavage inhibitor > HCV NS3/4A inhibitor
New drug approvals in the USA [br08319.html] > New molecular entities and new therapeutic biological products
New drug approvals in Europe [br08329.html] > European public assessment reports (EPAR) authorised medicine
New drug approvals in Japan [br08318.html] > Drugs with new active ingredients
New drug approvals in the USA, Europe and Japan [br08328.html] > Approval dates by FDA, EMA and PMDA
Drug metabolizing enzymes and transporters [br08309.html] > Drug transporters

## Comment
Glecaprevir is an inhibitor and a substrate of P-gp, BCRP, OATP1B1/1B3.
Pibrentasvir is a substrate of P-gp; it is also an inhibitor of P-gp, BCRP and OATP1B1.
Therapeutic category: 6250
ATC code: J05AP57
Product: D11014<JP/US>

## Cross-references
PubChem: 348350486
